A compound

Properties
  Formula: C19H25NO4
  Exact mass: 331.1784
  Mol weight: 331.41

Classification
  Phytochemical compounds > Alkaloids > Alkaloids derived from tryptophan and anthranilic acid > Quinoline alkaloids

Name of this compound: Bucharaine
KEGG compound C10649

Cross-references
  CAS: 21059-47-2
  PubChem: 12832
  ChEBI: 3203
  KNApSAcK: C00002142
  NIKKAJI: J16.792D
